Reactions of EC class 2.7.8 outside named pathways (BKMS-react)

1. UDP-alpha-D-galactose + UDP-N-acetyl-alpha-D-glucosamine = UMP + UDP-N-acetyl-6-(alpha-D-galactose-1-phospho)-alpha-D-glucosamine
   enzyme: UDP-galactose-UDP-N-acetylglucosamine galactose phosphotransferase (EC 2.7.8.18)
   note: natural substrates
   ids: KEGG R00504; MetaCyc 2.7.8.18-RXN; BRENDA BR47907
2. 1,2-dipalmitoyl-sn-glycerol + CDP-choline = 1,2-dipalmitoyl-sn-glycero-3-phosphocholine + CMP + H+
   enzyme: diacylglycerol cholinephosphotransferase (EC 2.7.8.2)
   note: natural substrates
   ids: MetaCyc RXN66-578; BRENDA BS359117
3. CoA + apo-[peptidyl carrier protein] = adenosine 3',5'-bisphosphate + holo-[peptidyl-carrier protein]
   enzyme: holo-[acyl-carrier-protein] synthase (EC 2.7.8.7)
   note: natural substrates, protein
   ids: MetaCyc RXN-19477; BRENDA BS359981
4. UDP-glucose + glycoprotein D-mannose = UMP + glycoprotein 6-(D-glucose-1-phospho)-D-mannose
   enzyme: UDP-glucose-glycoprotein glucose phosphotransferase (EC 2.7.8.19)
   note: natural substrates, protein
   ids: KEGG R04179; BRENDA BR47632
5. phosphatidylglycerol + membrane-derived-oligosaccharide D-glucose = 1,2-diacyl-sn-glycerol + membrane-derived-oligosaccharide 6-(glycerophospho)-D-glucose
   enzyme: phosphatidylglycerol-membrane-oligosaccharide glycerophosphotransferase (EC 2.7.8.20)
   note: general reaction (see R05081); natural substrates
   ids: KEGG R04511; SABIO-RK 4190; BRENDA BR47997
6. n CDP-glycerol + 4-O-[(2R)-glycerophospho]-N-acetyl-beta-D-mannosaminyl-(1->4)-N-acetyl-alpha-D-glucosaminyl-diphospho-ditrans,octacis-undecaprenol = n CMP + 4-O-{poly[(2R)-glycerophospho]-(2R)-glycerophospho}-N-acetyl-beta-D-mannosaminyl-(1->4)-N-acetyl-alpha-D-glucosaminyl-diphospho-ditrans,octacis-undecaprenol
   enzyme: teichoic acid poly(glycerol phosphate) polymerase (EC 2.7.8.12)
   note: natural substrates
   ids: BRENDA BR48087
7. 4-O-Di[(2R)-1-glycerophospho]-N-acetyl-beta-D-mannosaminyl-(1->4)-N-acetyl-alpha-D-glucosaminyl-diphospho-ditrans,octacis-undecaprenol + n CDP-ribitol <=> 4-O-(D-Ribitylphospho)n-di[(2R)-1-glycerophospho]-N-acetyl-beta-D-mannosaminyl-(1->4)-N-acetyl-alpha-D-glucosaminyl-diphospho-ditrans,octacis-undecaprenol + n CMP
   enzyme: CDP-ribitol ribitolphosphotransferase (EC 2.7.8.14)
   note: natural substrates, polymer
   ids: BRENDA BR48089
8. UDP-N-acetyl-D-glucosamine + lysosomal-enzyme D-mannose = UMP + lysosomal-enzyme N-acetyl-D-glucosaminyl-phospho-D-mannose
   enzyme: UDP-N-acetylglucosamine-lysosomal-enzyme N-acetylglucosaminephosphotransferase (EC 2.7.8.17)
   note: natural substrates, protein
   ids: KEGG R04291; BRENDA BR48091
9. UDP-xylose + 3-O-alpha-D-mannopyranosyl-alpha-D-mannopyranose = UMP + 3-O-(6-O-alpha-D-xylosylphospho-alpha-D-mannopyranosyl)-alpha-D-mannopyranose
   enzyme: 3-O-alpha-D-mannopyranosyl-alpha-D-mannopyranose xylosylphosphotransferase (EC 2.7.8.32)
   note: natural substrates
   ids: BRENDA BR49260
10. CDP-ribitol + 4-O-[(2R)-1-glycerophospho]-N-acetyl-beta-D-mannosaminyl-(1->4)-N-acetyl-alpha-D-glucosaminyl-diphospho-ditrans,octacis-undecaprenol = CMP + 4-O-[1-D-ribitylphospho-(2R)-1-glycerophospho]-N-acetyl-beta-D-mannosaminyl-(1->4)-N-acetyl-alpha-D-glucosaminyl-diphospho-ditrans,octacis-undecaprenol
   enzyme: teichoic acid ribitol-phosphate primase (EC 2.7.8.46)
   note: natural substrates
   ids: BRENDA BR51980
11. n CDP-ribitol + 4-O-[1-D-ribitylphospho-(2R)-1-glycerophospho]-N-acetyl-beta-D-mannosaminyl-(1->4)-N-acetyl-alpha-D-glucosaminyl-diphospho-ditrans,octacis-undecaprenol = n CMP + 4-O-[(1-D-ribitylphospho)n-(1-D-ribitylphospho)-(2R)-1-glycerophospho]-N-acetyl-beta-D-mannosaminyl-(1->4)-N-acetyl-alpha-D-glucosaminyl-diphospho-ditrans,octacis-undecaprenol
   enzyme: teichoic acid ribitol-phosphate polymerase (EC 2.7.8.47); teichoic acid ribitol-phosphate 1,5-ribitylphospho polymerase (EC 2.7.8.B15)
   note: natural substrates, polymer
   ids: BRENDA BR51981
12. 3-(D-Glyceryl)-diphospho-5'-guanosine + 7,8-Didemethyl-8-hydroxy-5-deazariboflavin <=> GMP + 3PG-factor 420-0
   enzyme: 2-phospho-L-lactate transferase (EC 2.7.8.28)
   note: natural substrates, protein
   ids: BRENDA BR53130
13. Phosphatidylethanolamine + KDO2-lipid IVA <=> 1,2-Diacyl-sn-glycerol + PEtN-KDO2-lipid IV(A)
   enzyme: Kdo2-lipid A phosphoethanolamine 7''-transferase (EC 2.7.8.42)
   note: natural substrates, generic
   ids: MetaCyc RXN0-4581
14. GDP-mannose + Phosphomannan <=> GMP + Phosphomannan mannosephosphate
   enzyme: phosphomannan mannosephosphotransferase (EC 2.7.8.9)
   note: natural substrates, polymer
   ids: KEGG R03924
15. Phosphatidylglycerol + alpha-Kojibiosyldiacylglycerol <=> 1,2-Diacyl-sn-glycerol + Glycerophosphoglycoglycerolipid
   enzyme: phosphatidylglycerol-membrane-oligosaccharide glycerophosphotransferase (EC 2.7.8.20)
   note: natural substrates, generic
   ids: 
16. Phosphatidylethanolamine + KDO2-lipid A <=> 1,2-Diacyl-sn-glycerol + PEtN-KDO2-lipid A
   enzyme: Kdo2-lipid A phosphoethanolamine 7''-transferase (EC 2.7.8.42)
   note: natural substrates, generic
   ids: 
17. Phosphatidylethanolamine + KDO2-lipid A <=> Diacylglycerol + KDO2-lipid A 1-(2-aminoethyl diphosphate)
   enzyme: lipid A phosphoethanolamine transferase (EC 2.7.8.43)
   note: natural substrates, generic
   ids: 
18. Phosphatidylethanolamine + KDO2-lipid A <=> Diacylglycerol + KDO2-lipid A 4'-(2-aminoethyl diphosphate)
   enzyme: lipid A phosphoethanolamine transferase (EC 2.7.8.43)
   note: natural substrates, generic
   ids: 
19. Phosphatidylethanolamine + KDO2-lipid A 1-(2-aminoethyl diphosphate) <=> Diacylglycerol + KDO2-lipid A 1,4'-bis(2-aminoethyl diphosphate)
   enzyme: lipid A phosphoethanolamine transferase (EC 2.7.8.43)
   note: natural substrates, generic
   ids: 
20. CDP-glycerol + N-Acetyl-beta-D-mannosaminyl-1,4-N-acetyl-D-glucosaminyldiphosphoundecaprenol <=> CMP + 4-O-[(2R)-1-Glycerophospho]-N-acetyl-beta-D-mannosaminyl-(1->4)-N-acetyl-alpha-D-glucosaminyl-diphospho-ditrans,octacis-undecaprenol
   enzyme: teichoic acid glycerol-phosphate primase (EC 2.7.8.44)
   note: natural substrates
   ids: 
21. CDP-glycerol + 4-O-[(2R)-1-Glycerophospho]-N-acetyl-beta-D-mannosaminyl-(1->4)-N-acetyl-alpha-D-glucosaminyl-diphospho-ditrans,octacis-undecaprenol <=> CMP + 4-O-Di[(2R)-1-glycerophospho]-N-acetyl-beta-D-mannosaminyl-(1->4)-N-acetyl-alpha-D-glucosaminyl-diphospho-ditrans,octacis-undecaprenol
   enzyme: teichoic acid glycerol-phosphate transferase (EC 2.7.8.45)
   note: natural substrates
   ids: 
22. Phosphatidylethanolamine + 1-Dephospho-KDO2-lipid A <=> Diacylglycerol + 1-PEtN-KDO2-lipid A
   enzyme: lipid A phosphoethanolamine transferase (EC 2.7.8.43)
   note: natural substrates, generic
   ids: 
23. Phospho-core M3 + CDP-ribitol <=> Rib-ol-5-P-(->3)-beta-D-GalNAc-(1->3)-beta-D-GlcNAc-(1->4)-alpha-D-Man6P-1-Ser/Thr + CMP
   enzyme:  (EC 2.7.8)
   note: natural substrates
   ids: 
24. Rib-ol-5-P-(->3)-beta-D-GalNAc-(1->3)-beta-D-GlcNAc-(1->4)-alpha-D-Man6P-1-Ser/Thr + CDP-ribitol <=> Rib-ol-5-P-(->1)-Rib-ol-5-P-(->3)-beta-D-GalNAc-(1->3)-beta-D-GlcNAc-(1->4)-alpha-D-Man6P-1-Ser/Thr + CMP
   enzyme:  (EC 2.7.8)
   note: natural substrates
   ids: 
25. CDP-choline + alpha-D-GalNAc-(1->3)-beta-D-GalNAc-(1<->1)-Rib-ol-5-P-(->6)-beta-D-Glc-(1->3)-alpha-AATGal-1-PP-Und <=> CMP + Cho-P-(->6)-alpha-D-GalNAc-(1->3)-beta-D-GalNAc-(1<->1)-Rib-ol-5-P-(->6)-beta-D-Glc-(1->3)-alpha-AATGal-1-PP-Und
   enzyme:  (EC 2.7.8)
   note: natural substrates
   ids: 
26. CDP-choline + Cho-P-(->6)-alpha-D-GalNAc-(1->3)-beta-D-GalNAc-(1<->1)-Rib-ol-5-P-(->6)-beta-D-Glc-(1->3)-alpha-AATGal-1-PP-Und <=> CMP + Cho-P-(->6)-alpha-D-GalNAc-(1->3)-[Cho-P-(->6)]-beta-D-GalNAc-(1<->1)-Rib-ol-5-P-(->6)-beta-D-Glc-(1->3)-alpha-AATGal-1-PP-Und
   enzyme:  (EC 2.7.8)
   note: natural substrates
   ids: 
27. CDP-glycerol + N-Acetyl-beta-D-mannosaminyl-(1->4)-N-acetyl-alpha-D-glucosaminyl-diphospho-ditrans,octacis-undecaprenol <=> CMP + 4-O-[(2R)-1-Glycerophospho]-N-acetyl-beta-D-mannosaminyl-(1->4)-N-acetyl-alpha-D-glucosaminyl-diphospho-ditrans,octacis-undecaprenol
   enzyme: teichoic acid glycerol-phosphate primase (EC 2.7.8.44)
   note: natural substrates
   ids: 
28. CDP-glycerol + 4-O-[(2R)-1-Glycerophospho]-N-acetyl-beta-D-mannosaminyl-(1->4)-N-acetyl-alpha-D-glucosaminyl-diphospho-ditrans,octacis-undecaprenol <=> CMP + Gro-3-P-(->1)-Gro-3-P-(->4)-beta-ManNAc-(1->4)-alpha-D-GlcNAc-1-PP-Und
   enzyme: teichoic acid glycerol-phosphate transferase (EC 2.7.8.45)
   note: natural substrates
   ids: 
29. Phosphatidylglycerol + Glc2-DAG <=> 1,2-Diacyl-sn-glycerol + GroP-Glc2DAG
   enzyme: phosphatidylglycerol-membrane-oligosaccharide glycerophosphotransferase (EC 2.7.8.20)
   note: natural substrates, generic
   ids: 
30. UDP-N-acetyl-alpha-D-glucosamine + alpha-D-Man-(1rarr2)-alpha-D-Man-(1rarr2)-alpha-D-Man-(1rarr3)-[alpha-D-Man-(1rarr2)-alpha-D-Man-(1rarr3)-[alpha-D-Man-(1rarr6)]-alpha-D-Man-(1rarr6)]-beta-D-Man-(1rarr4)-beta-D-GlcNAc-(1rarr4)-alpha-D-GlcNAc-L-asparaginyl-[lysosomal protein] = alpha-D-GlcNAc-(phospho)-6-alpha-D-Man-(1rarr2)-alpha-D-Man-(1rarr2)-alpha-D-Man-(1rarr3)-[alpha-D-Man-(1rarr2)-alpha-D-Man-(1rarr3)-[alpha-D-Man-(1rarr6)]-alpha-D-Man-(1rarr6)]-beta-D-Man-(1rarr4)-beta-D-GlcNAc-(1rarr4)-alpha-D-GlcNAc-L-asparaginyl-[lysosomal protein] + UMP + H+
   enzyme: UDP-N-acetylglucosamine-lysosomal-enzyme N-acetylglucosaminephosphotransferase (EC 2.7.8.17)
   note: natural substrates, protein
   ids: MetaCyc 2.7.8.17-RXN
31. UDP-alpha-D-glucose + beta-D-mannosyl-[protein] = 6-(D-glucose-1-phospho)-D-mannosyl-[protein] + UMP + H+
   enzyme: UDP-glucose-glycoprotein glucose phosphotransferase (EC 2.7.8.19)
   note: natural substrates, protein
   ids: MetaCyc 2.7.8.19-RXN
32. phosphomannan + GDP-alpha-D-mannose = phosphomannan + GMP
   enzyme: phosphomannan mannosephosphotransferase (EC 2.7.8.9)
   note: natural substrates, polymer
   ids: MetaCyc 2.7.8.9-RXN
33. phosphatidylglycerol + osmoregulated periplasmic glucan = osmoregulated periplasmic glucan with phosphoglycerol substituent + 1,2-diacyl-sn-glycerol + H+
   enzyme: phosphatidylglycerol-membrane-oligosaccharide glycerophosphotransferase (EC 2.7.8.20)
   note: natural substrates, generic, polymer
   ids: MetaCyc PGLYCEROLTRANSI-RXN
34. osmoregulated periplasmic glucan with phosphoglycerol substituent + osmoregulated periplasmic glucan = osmoregulated periplasmic glucan + osmoregulated periplasmic glucan with phosphoglycerol substituent
   enzyme: membrane-oligosaccharide glycerophosphotransferase (EC 2.7.8.21)
   note: natural substrates, polymer
   ids: MetaCyc PGLYCEROLTRANSII-RXN
35. apo-AsbD acyl-carrier protein + coenzyme A = adenosine 3,5'-bisphosphate + holo-[AsbD acyl-carrier protein] + H+
   enzyme: holo-[acyl-carrier-protein] synthase (EC 2.7.8.7)
   note: natural substrates, generic, protein
   ids: MetaCyc RXN-10674
36. apo-[VibB aryl-carrier protein] + coenzyme A = holo-[VibB aryl-carrier protein] + adenosine 3,5'-bisphosphate + H+
   enzyme: holo-[acyl-carrier-protein] synthase (EC 2.7.8.7)
   note: natural substrates, generic, protein
   ids: MetaCyc RXN-10994
37. 1,3-D-mannobiose + UDP-alpha-D-xylose = 3-O-(6-O-alpha-D-xylosylphospho-alpha-D-mannopyranosyl)-D-mannopyranose + UMP + H+
   enzyme: 3-O-alpha-D-mannopyranosyl-alpha-D-mannopyranose xylosylphosphotransferase (EC 2.7.8.32)
   note: natural substrates
   ids: MetaCyc RXN-11812
38. phosphatidylethanolamine + lipid A-core oligosaccharide (E. coli K-12 core type) + H+ = 1,2-diacyl-sn-glycerol + lipid A-core oligosaccharide phosphoethanolamine (hep I)
   enzyme:  (EC 2.7.8.M9)
   note: natural substrates, generic, polymer
   ids: MetaCyc RXN-14363
39. phosphatidylethanolamine + lipid A-core oligosaccharide (E. coli K-12 core type) + H+ = 1,2-diacyl-sn-glycerol + lipid A-core oligosaccharide pyrophosphoethanolamine
   enzyme: lipid A phosphoethanolamine transferase (EC 2.7.8.43)
   note: natural substrates, generic, polymer
   ids: MetaCyc RXN-14379
40. CDP-1L-myo-inositol + 1,2-dialkylglycerol = dialkylglycerophosphoinositol + CMP + H+
   enzyme:  (EC 2.7.8)
   note: natural substrates, generic
   ids: MetaCyc RXN-16260
41. phosphatidylethanolamine + lipid A (E. coli) + H+ = 1,2-diacyl-sn-glycerol + lipid A 4'-(2-aminoethyl diphosphate) (E. coli)
   enzyme: lipid A phosphoethanolamine transferase (EC 2.7.8.43)
   note: natural substrates, generic
   ids: MetaCyc RXN-16282
42. phosphatidylethanolamine + lipid A (E. coli) + H+ = 1,2-diacyl-sn-glycerol + lipid A 1-(2-aminoethyl diphosphate) (E. coli)
   enzyme: lipid A phosphoethanolamine transferase (EC 2.7.8.43)
   note: natural substrates, generic
   ids: MetaCyc RXN-16283
43. phosphatidylethanolamine + lipid A 1-(2-aminoethyl diphosphate) (E. coli) + H+ = 1,2-diacyl-sn-glycerol + lipid A 1,4'-bis(2-aminoethyl diphosphate) (E. coli)
   enzyme: lipid A phosphoethanolamine transferase (EC 2.7.8.43)
   note: natural substrates, generic
   ids: MetaCyc RXN-16284
44. phosphatidylethanolamine + alpha-D-Kdo-(2rarr4)-alpha-D-Kdo-(2rarr6)-lipid A (E. coli) = 1,2-diacyl-sn-glycerol + 7-O-[2-aminoethoxy(hydroxy)phosphoryl]-alpha-D-Kdo-(2rarr4)-alpha-D-Kdo-(2rarr6)-lipid A
   enzyme: Kdo2-lipid A phosphoethanolamine 7''-transferase (EC 2.7.8.42)
   note: natural substrates, generic
   ids: MetaCyc RXN-16286
45. CDP-2,3-bis-O-geranylgeranyl-sn-glycerol + sn-glycerol 1-phosphate = CMP + 2,3-bis-O-geranylgeranyl-sn-glycero-1-phospho-3'-sn-glycerol 1-phosphate + H+
   enzyme:  (EC 2.7.8)
   note: natural substrates
   ids: MetaCyc RXN-16515
46. apo-[LYS2 L-2-aminoadipyl-carrier-protein] + coenzyme A = adenosine 3,5'-bisphosphate + holo-[LYS2 L-2-aminoadipyl-carrier-protein] + H+
   enzyme: holo-[acyl-carrier-protein] synthase (EC 2.7.8.7)
   note: natural substrates, protein
   ids: MetaCyc RXN-16759
47. polyisoprenyl-teichoate + lipid II + H2O = peptidoglycan-wall teichoate complex + di-trans,octa-cis-undecaprenyl phosphate + di-trans,octa-cis-undecaprenyl diphosphate + H+
   enzyme:  (EC 2.7.8.M1)
   note: natural substrates, generic, polymer
   ids: MetaCyc RXN-18033
48. [(Chol-P-GalNAc)-(Chol-P-GalNAc)-(D-Ala-Rib-ol)-P-Glc-AATGal]n-PP-undecaprenol + 1,2-diacyl-3-O-(alpha-D-glucopyranosyl)-sn-glycerol = type IV lipoteichoate + di-trans,octa-cis-undecaprenyl diphosphate + H+
   enzyme:  (EC 2.7.8.M1)
   note: natural substrates, generic, polymer
   ids: MetaCyc RXN-18055
49. CDP-ribitol + Gro-P-Gro-P-ManNAc-GlcNAc-PP-undecaprenol = CMP + (Rib-ol-P)n-(Rib-ol)-P-Gro-P-Gro-P-ManNAc-GlcNAc-PP-undecaprenol + H+
   enzyme: CDP-ribitol ribitolphosphotransferase (EC 2.7.8.14)
   note: natural substrates, polymer
   ids: MetaCyc RXN-18380
50. CDP-diacylglycerol + L-threonine = phosphatidylthreonine + CMP + H+
   enzyme:  (EC 2.7.8.M5)
   note: This type of reaction has been called the base-exchange reaction. It has been detected in bacteria, animals and a few plants |CITS: [11947113]|.; natural substrates, generic
   ids: MetaCyc RXN-18686
51. phosphatidylethanolamine + cellulose = 1,2-diacyl-sn-glycerol + phosphoethanolamine cellulose
   enzyme:  (EC 2.7.8)
   note: natural substrates, generic
   ids: MetaCyc RXN-19630
52. CDP-1-acyl-2-arachidonoyl-glycerol + myo-inositol = 1-acyl-2-arachidonoyl-phosphatidylinositol + CMP + H+
   enzyme: CDP-diacylglycerol-inositol 3-phosphatidyltransferase (EC 2.7.8.11)
   note: natural substrates, generic
   ids: MetaCyc RXN-20525
53. 1-acyl-2-arachidonoyl-sn-glycerol + CDP-choline = 1-acyl-2-arachidonoyl-phosphatidylcholine + CMP + H+
   enzyme: diacylglycerol cholinephosphotransferase (EC 2.7.8.2)
   note: natural substrates, generic
   ids: MetaCyc RXN-20533
54. phosphatidylethanolamine + lipid A-core oligosaccharide (E. coli K-12 core type) = 1,2-diacyl-sn-glycerol + lipid A-core oligosaccharide phosphoethanolamine (KdoII)
   enzyme: Kdo2-lipid A phosphoethanolamine 7''-transferase (EC 2.7.8.42)
   note: natural substrates, generic, polymer
   ids: MetaCyc RXN-22561
55. UDP-N-acetyl-alpha-D-muramoyl-L-alanyl-gamma-D-glutamyl-meso-2,6-diaminopimeloyl-D-alanyl-D-lactate + di-trans,octa-cis-undecaprenyl phosphate = Und-PP-MurNAc-L-Ala-gamma-D-Glu-meso-DAP-D-Ala-D-Lac + UMP
   enzyme: phospho-N-acetylmuramoyl-pentapeptide-transferase (EC 2.7.8.13)
   note: natural substrates
   ids: MetaCyc RXN-22610
56. CDP-2,3-bis-O-sesterterpanyl-sn-glycerol + L-serine = 2,3-bis-O-sesterterpanyl-sn-glycero-1-phosphoserine + CMP + H+
   enzyme: archaetidylserine synthase (EC 2.7.8.38)
   note: natural substrates
   ids: MetaCyc RXN-23128
57. 2,3-bis-O-phytanyl-sn-glycero-1-phospho-3'-sn-glycerol = glycerol-di-archaetidyl-cardiolipin + glycerol
   enzyme: cardiolipin synthase (CMP-forming) (EC 2.7.8.41)
   note: natural substrates
   ids: MetaCyc RXN-23130
58. UDP-N-acetyl-D-glucosamine + lysosomal-cathepsin Z D-mannose = UMP + lysosomal-cathepsin Z N-acetyl-D-glucosaminyl-phospho-D-mannose
   enzyme: UDP-N-acetylglucosamine-lysosomal-enzyme N-acetylglucosaminephosphotransferase (EC 2.7.8.17)
   note: natural substrates
   ids: BRENDA BS436578
59. CDP-glycerol + 4-O-[(2R)-1-glycerophospho]-N-acetyl-beta-D-mannosaminyl-(1->4)-N-acetyl-alpha-D-glucosaminyl-diphospho-ditrans,octacis-undecaprenol = CDP + 4-O-di[(2R)-1-glycerophospho]-N-acetyl-beta-D-mannosaminyl-(1->4)-N-acetyl-alpha-D-glucosaminyl-diphospho-ditrans,octacis-undecaprenol
   enzyme: teichoic acid glycerol-phosphate transferase (EC 2.7.8.45)
   note: natural substrates
   ids: BRENDA BR51979
60. GDP-mannose + (phosphomannan)n = GMP + (phosphomannan)n+1
   enzyme: phosphomannan mannosephosphotransferase (EC 2.7.8.9)
   note: natural substrates, generic, polymer
   ids: BRENDA BR47913
61. adenosylcobinamide-GDP + alpha-ribazole-5'-phosphate + H2O = GMP + adenosylcobalamin + phosphate + H+
   enzyme: adenosylcobinamide-GDP ribazoletransferase (EC 2.7.8.26)
   note: natural substrates
   ids: BRENDA BS386216
62. GDP-mannose + endogenous acceptor molecule = GDP + endogenous acceptor molecule modified
   enzyme: phosphomannan mannosephosphotransferase (EC 2.7.8.9)
   note: natural substrates, generic
   ids: BRENDA BS358735
63. 1,2-dipalmitoyl-sn-glycero-3-phosphoethanolamine + lipid A = 1,2-dipalmitoyl-sn-glycerol + lipid A 1-(2-aminoethyl diphosphate)
   enzyme: lipid A phosphoethanolamine transferase (EC 2.7.8.43)
   note: natural substrates
   ids: BRENDA BS432558
64. 1,2-dipalmitoyl-sn-glycero-3-phosphoethanolamine + lipid A = 1,2-dipalmitoyl-sn-glycerol + lipid A 4'-(2-aminoethyl diphosphate)
   enzyme: lipid A phosphoethanolamine transferase (EC 2.7.8.43)
   note: natural substrates
   ids: BRENDA BS432559
65. UDP-NAc-muramoyl-pentapeptide + acceptor = UMP + acceptor-phospho-NAc-muramoyl-pentapeptide
   enzyme: phospho-N-acetylmuramoyl-pentapeptide-transferase (EC 2.7.8.13)
   note: natural substrates, generic
   ids: BRENDA BS359929
66. diacylphosphatidylethanolamine + alpha-D-Kdo-(2->4)-alpha-D-Kdo-(2->6)-lipid IVA = diacylglycerol + 7-O-[2-aminoethoxy(hydroxy)phosphoryl]-alpha-D-Kdo-(2->4)-alpha-D-Kdo-(2->6)-lipid IVA
   enzyme: Kdo2-lipid A phosphoethanolamine 7''-transferase (EC 2.7.8.42)
   note: natural substrates, generic
   ids: BRENDA BR51417
67. diacylphosphatidylethanolamine + alpha-D-Kdo-(2->4)-alpha-D-Kdo-(2->6)-lipid A = diacylglycerol + 7-O-[2-aminoethoxy(hydroxy)phosphoryl]-alpha-D-Kdo-(2->4)-alpha-D-Kdo-(2->6)-lipid A
   enzyme: Kdo2-lipid A phosphoethanolamine 7''-transferase (EC 2.7.8.42)
   note: natural substrates, generic
   ids: BRENDA BR51416
68. diacylphosphatidylethanolamine + lipid A 1-(2-aminoethyl diphosphate) = diacylglycerol + lipid A 1,4'-bis(2-aminoethyl diphosphate)
   enzyme: lipid A phosphoethanolamine transferase (EC 2.7.8.43)
   note: natural substrates, generic
   ids: BRENDA BR51414
69. diacylphosphatidylethanolamine + lipid A = diacylglycerol + lipid A 1-(2-aminoethyl diphosphate)
   enzyme: lipid A phosphoethanolamine transferase (EC 2.7.8.43)
   note: natural substrates, generic
   ids: BRENDA BR51412
70. diacylphosphatidylethanolamine + lipid A = diacylglycerol + lipid A 4'-(2-aminoethyl diphosphate)
   enzyme: lipid A phosphoethanolamine transferase (EC 2.7.8.43)
   note: natural substrates, generic
   ids: BRENDA BR51413
71. a ceramide + a phosphatidylethanolamine = a ceramide phosphoethanolamine + a 1,2-diacyl-sn-glycerol
   enzyme: ceramide ethanolamine phosphotransferase (EC 2.7.8.B14)
   note: natural substrates, generic
   ids: BRENDA BS438120
72. diacylphosphatidylethanolamine + O-antigen serotype 4av = diacylglycerol + O-antigen serotype 4av (2-aminoethyl diphosphate)
   enzyme: lipid A phosphoethanolamine transferase (EC 2.7.8.43)
   note: natural substrates, generic
   ids: BRENDA BS438316
73. diacylphosphatidylethanolamine + O-antigen serotype Xv = diacylglycerol + O-antigen serotype Xv (2-aminoethyl diphosphate)
   enzyme: lipid A phosphoethanolamine transferase (EC 2.7.8.43)
   note: natural substrates, generic
   ids: BRENDA BS438317
74. diacylphosphatidylethanolamine + O-antigen serotype Yv = diacylglycerol + O-antigen serotype Yv 3-(2-aminoethyl diphosphate)
   enzyme: lipid A phosphoethanolamine transferase (EC 2.7.8.43)
   note: natural substrates, generic
   ids: BRENDA BS438318
75. phosphatidylglycerol + membrane-derived oligosaccharide D-glucose = sn-1,2-diacylglycerol + beta-D-glucoside-6-phosphoglycerol
   enzyme: phosphatidylglycerol-membrane-oligosaccharide glycerophosphotransferase (EC 2.7.8.20)
   note: natural substrates, generic, polymer
   ids: BRENDA BS359165
76. CoA + apo-[alpha-aminoadipate semialdehyde dehydrogenase] = adenosine 3',5'-bisphosphate + holo-[alpha-aminoadipate semialdehyde dehydrogenase]
   enzyme: holo-[acyl-carrier-protein] synthase (EC 2.7.8.7)
   note: natural substrates
   ids: BRENDA BS359983
77. CoA + apo-[alpha-aminoadipate semialdehyde reductase Lys2] = adenosine 3',5'-bisphosphate + holo-[alpha-aminoadipate semialdehyde reductase Lys2]
   enzyme: holo-[acyl-carrier-protein] synthase (EC 2.7.8.7)
   note: natural substrates
   ids: BRENDA BS359982
78. UDP-4-deoxy-4-formamido-beta-L-arabinopyranose + undecaprenyl phosphate = UDP + 4-deoxy-4-formamido-beta-L-arabinopyranosyl undecaprenyl phosphate
   enzyme: undecaprenyl-phosphate 4-deoxy-4-formamido-L-arabinose transferase (EC 2.7.8.B2)
   note: natural substrates
   ids: BRENDA BS402964
79. UDP-4-deoxy-4-formamido-alpha-L-arabinopyranose + ditrans,octacis-undecaprenyl phosphate = UDP + 4-deoxy-4-formamido-alpha-L-arabinopyranosyl ditrans,octacis-undecaprenyl phosphate
   enzyme: undecaprenyl-phosphate 4-deoxy-4-formamido-L-arabinose transferase (EC 2.7.8.B2)
   note: natural substrates
   ids: BRENDA BR49192
80. L-1-phosphatidylcholine + L-serine = L-1-phosphatidylserine + choline
   enzyme: L-serine-phosphatidylethanolamine phosphatidyltransferase (EC 2.7.8.29)
   note: natural substrates, generic
   ids: BRENDA BS438367
81. CDP-glycerol + (glycerophosphate)n = CMP + (glycerophosphate)n+1
   enzyme: teichoic acid poly(glycerol phosphate) polymerase (EC 2.7.8.12)
   note: natural substrates, generic, polymer
   ids: BRENDA BS359928
82. CDPribitol + (ribitol phosphate)n = CMP + (ribitol phosphate)n+1
   enzyme: CDP-ribitol ribitolphosphotransferase (EC 2.7.8.14)
   note: natural substrates, generic, polymer
   ids: BRENDA BS359937
83. n CDP-ribitol + 5-O-[1-D-ribitylphospho-(2R)-1-glycerophospho]-N-acetyl-beta-D-mannosaminyl-(1->4)-N-acetyl-alpha-D-glucosaminyl-diphospho-ditrans,octacis-undecaprenol = n CMP + 5-O-[(1-D-ribitylphospho)n-(1-D-ribitylphospho)-(2R)-1-glycerophospho]-N-acetyl-beta-D-mannosaminyl-(1->4)-N-acetyl-alpha-D-glucosaminyl-diphospho-ditrans,octacis-undecaprenol
   enzyme: teichoic acid ribitol-phosphate 1,5-ribitylphospho polymerase (EC 2.7.8.B15)
   note: natural substrates
   ids: BRENDA BS438402
84. 3-alpha-D-glucopyranosyl-1,2-di-palmitoylglycerol + CDP-choline = CMP + 3-(6-O-cholinephosphoryl-alpha-D-glucopyranosyl)-1,2-dipalmitoylglycerol
   enzyme: diacylglycerol cholinephosphotransferase (EC 2.7.8.2)
   note: natural substrates
   ids: BRENDA BS407052